Possible Homo sapiens genes, matched automatically to the figure's text: MYC, NTS, TSPO, AR, GCAT, BLNK
Possible Mus musculus genes, matched automatically to the figure's text: Myc, Nts, Tspo, Ar, Gcat, Blnk

Caption: Protein interaction networks (PPIs) for ploidy associated c-MYC -interacting bivalent genes. PPI for upregulated (A) and downregulated (B) genes. Gene expression difference is above two-fold. The networks are constructed with server String. Gene pathway enrichment was found using the same server.
Paper: Phylostratic Shift of Whole-Genome Duplications in Normal Mammalian Tissues towards Unicellularity Is Driven by Developmental Bivalent Genes and Reveals a Link to Cancer. Olga V. Anatskaya, et al. Int J Mol Sci. 2020 Nov;21(22):8759. PMC7699474, F3
Pathway figure: Protein interaction networks (PPIs) for ploidy associated c-MYC -interacting bivalent genes
